Pathogenesis of IgA Nephropathy: Current Understanding and Implications for Development of Disease-Specific Treatment
Pathogenesis of IgA Nephropathy: Current Understanding and Implications for Development of Disease-Specific Treatment. Barbora Knoppova, et al. J Clin Med. 2021 Oct;10(19):4501. PMC8509647, F3

Complement activation pathways and selected regulatory proteins. The three pathways of complement activation, classical, lectin, and alternative, are initiated by interactions of complement proteins with distinct structures. The common activators for each pathway are described in the respective boxes. Complexes of antigen and antibody can activate the classical pathway. Mannan-binding lectin recognizes carbohydrate structures and, upon association with serine proteases (MASP, mannose-associated serine proteases), can activate the lectin pathway. Complement C3 that is covalently bound to microorganism surfaces as C3b initiates the cascade of the alternative pathway. Each pathway can ultimately generate an active C3 convertase, resulting in cleavage of C3 component into C3a and C3b fragments. C3b can interact with C4b2b or C3bBb to produce C5 convertase that cleaves C5 into C5a and C5b fragments. C5b binds to the cell membrane and serves as a platform for assembly of the membrane attack complex (MAC) [,]. The formation of MAC can be inhibited by membrane-bound CD59 that binds to C8 and/or C9. Selected regulatory proteins are shown in light blue. CR1, complement receptor 1; CFHR 1–5, complement factor H-related proteins 1–5; DAF, decay-accelerating factor; FB, factor B; FD, factor D; FI, factor I; Gd-IgA1, galactose-deficient IgA1; Gd-IgA1-IC, galactose-deficient IgA1-containing immune complexes; MCP, membrane cofactor protein; P, properdin. Figure modified with permission [].

Automatic matches of the figure's words to Homo sapiens gene names (unchecked): C2, C4B, C4A, C3, C6, C9, C5, C7, CD59, FH, CR1, CFHR4, CFHR5, CFHR3, CFHR1, CFHR2
